A biosynthetic gene cluster
Organism:  Cordyceps Cordyceps militaris CM01 (NCBI taxon 983644)
Biosynthetic class: PKS, Type I (ketide length 10)
Locus: JH126407.1, positions 1-57835. Evidence linking the locus to the compound: Heterologous expression [doi:10.1038/s41429-021-00478-3]
Annotation: completeness complete, quality high, entry pending.

Genes, in cluster order
- CCM_09337 (EGX87715.1; 531 aa, + strand): GDSL Lipase/Acylhydrolase family protein. predicted role: biosynthetic, additional; domains APH
- CCM_09338 (EGX87716.1; 411 aa, - strand): hypothetical protein
- CCM_09339 (EGX87717.1; 355 aa, - strand): hypothetical protein
- CCM_09340 (EGX87718.1; 247 aa, - strand): hypothetical protein
- CCM_09341 (EGX87719.1; 1514 aa, - strand): NRPS-like enzyme, putative. predicted role: biosynthetic; domain order AMP-binding - Condensation_DCL
- CCM_09342 (EGX87720.1; 127 aa, + strand): hypothetical protein
- CCM_09343 (EGX87721.1; 181 aa, + strand): hypothetical protein
- milC (CCM_09344, EGX87722.1; 526 aa, - strand): cytochrome P450. predicted role: biosynthetic, additional; domains p450
- milB (CCM_09345, EGX87723.1; 358 aa, + strand): trans-ER MilB. predicted role: biosynthetic, additional; domain order PKS_ER
- milA (CCM_09346, EGX87724.1; 2465 aa, + strand): PKS MilA. predicted role: biosynthetic; domain order PKS_KS(Iterative-KS) - PKS_AT - PKS_DH - PKS_KR - PKS_PP
- CCM_09347 (EGX87725.1; 516 aa, - strand): dipeptidase domain containing protein
- CCM_09348 (EGX87726.1; 146 aa, + strand): ADF-like domain-containing protein
- CCM_09349 (EGX87727.1; 531 aa, + strand): amino acid/polyamine transporter I. predicted role: biosynthetic, additional
- CCM_09350 (EGX87728.1; 559 aa, - strand): A/G-specific adenine glycosylase

References: doi:10.1038/s41429-021-00478-3

This cluster makes Cordypyrone A, Cordypyrone B (MIBiG BGC0002877).

Compounds
- Cordypyrone A: C22H28O3, 340.2038 Da; class Cyclic polyketide; SMILES C/C=C/C=C/C=C/CCCCCC/C=C/C=C/C1=CC(O)=CC(=O)O1; structure evidence: NMR [doi:10.1038/s41429-021-00478-3]; database ids npatlas:NPA033002, chebi:190187
- Cordypyrone B: C22H28O4, 356.1988 Da; class Cyclic polyketide; SMILES O=C1C=C(O)C=C(/C=C/C=C/CCCCCC/C=C/C=C/C=C/CO)O1; structure evidence: NMR [doi:10.1038/s41429-021-00478-3]; database ids npatlas:NPA033003, chebi:190188